EC 3.1.4.37: 2',3'-cyclic-nucleotide 3'-phosphodiesterase (BRENDA) (part 3 of 5)
Reaction: nucleoside 2',3'-cyclic phosphate + H2O = Nucleoside 2'-phosphate
Crystal structure in Mus musculus: wild-type and mutant enzymes complexed with substrate 2',3'-cyclic AMP, product 2'-AMP, and phosphorothioate analogues, and H230S mutant complexed with the substrate 2',3'-cNADP+, X-ray diffraction structure determination and analysis at 1.9-2.3 A resolution [Myllykoski 2013]; structure analysis [Raasakka 2014]; phosphodiesterase domain of the enzyme with bound citrate, sulfate, NADP+, and 2-AMP, mixing of protein in 10 mM sodium citrate pH 5.5, 50 mM NaCl, 10% glycerol, and 1 mM DTT, with crystallization solution, X-ray diffraction structure determination and analysis at 1.74-2.4 A resolution, molecular replacement and modeling. Crystallization is only successful with sulfate or citrate present [Myllykoski 2012b]; catalytic domain, sittging drop vapor diffusion method, using 20-35% (w/v) PEG3350, PEG4000, or PEG6000 as precipitants and 50 mM Na acetate or 100 mM Na citrate, pH 3.0-5.0 [Raasakka 2015]
Cloning in Mus musculus: CNP gene with various deletions of the CNP promoter, expression in rat C6 cells, regulation of CNP1 promoter activity by cAMP [Gravel 2000]; subcloned into pTH27, expressed in Escherichia coli Rosetta (DE3) with a TEV protease-cleavable His-tag [Myllykoski 2010]; expressed in Escherichia coli Rosetta(DE3) cells [Raasakka 2015]
Purification in Mus musculus: by Ni-affinity chromatography followed by gel filtration [Myllykoski 2010]; Ni-NTA column chromatography and gel filtration [Raasakka 2015]
Names used in Mus musculus: 2',3'-cyclic nucleotide 3'-phosphodiesterase [Myllykoski 2010, Myllykoski 2013, Myllykoski 2012a, Yang 2014, Raasakka 2014, Myllykoski 2012b, Jackson 2019, Myllykoski 2016, Jackson 2016, Raasakka 2015]; CNPase [Myllykoski 2010, Myllykoski 2013, Myllykoski 2012a, Yang 2014, Raasakka 2014, Myllykoski 2012b, Jackson 2019, Myllykoski 2016, Jackson 2016, Raasakka 2015]

Protein in Bos taurus: overview, calf [Sprinkle 1989, Vogel 1988, Sims 1978, Tsukada 1980]; studied in [Kurihara 1987, Vogel 1987, Muller 1981, Kurihara 1981, Nishizawa 1980, Sprinkle 1987, Giulian 1980, Drummond 1962, Lin 1974, Braun 1990, Nielsen 2011]
Natural substrates and products in Bos taurus: nucleoside 2',3'-cyclic phosphates + H2O -> ? [Sprinkle 1989]
Substrates and products in Bos taurus: 2',3'-cAMP + H2O -> 2'-AMP [Sprinkle 1989, Sims 1978, Tsukada 1980, Muller 1981, Nishizawa 1980, Giulian 1980]; 2',3'-cCMP + H2O -> 2'-CMP [Sprinkle 1989, Sims 1978, Tsukada 1980, Muller 1981]; 2',3'-cGMP + H2O -> 2'-GMP [Sprinkle 1989, Sims 1978, Muller 1981]; 2',3'-cNADP+ + H2O -> 2'-NADP+ [Sprinkle 1989, Sims 1978, Tsukada 1980, Muller 1981]; 2',3'-cUMP + H2O -> 2'-UMP [Sprinkle 1989, Muller 1981]; 2',3'-cyclic NADP+ + H2O -> NADP+ [Sprinkle 1989, Muller 1981]; not: 3',5'-cyclic nucleotides [Sprinkle 1989, Drummond 1962]; nucleoside 2',3'-cyclic phosphate + H2O -> nucleoside 2'-phosphate [Sprinkle 1989, Vogel 1988, Sims 1978, Tsukada 1980, Kurihara 1987, Vogel 1987, Muller 1981, Kurihara 1981, Nishizawa 1980, Sprinkle 1987, Giulian 1980, Drummond 1962]; 2',3'-cyclic-2-aza-e-AMP + H2O -> 2'-2-aza-e-AMP [Tsukada 1980]; 2',3'-cyclic-e-AMP + H2O -> 2'-e-AMP [Tsukada 1980]
Metals and ions in Bos taurus: no divalent metals required [Sprinkle 1989]
Activators (+) in Bos taurus: Triton X-100 [Sims 1978, Kurihara 1981]; bovine serum albumin [Kurihara 1981]; hexadecyltrimethylammonium bromide [Kurihara 1981, Nishizawa 1980]; solublization of the enzyme by elastase or trypsin [Nishizawa 1980]; histone F3 (reverses inhibition by polynucleotides) [Sprinkle 1987]; myelin basic protein (reverses inhibition by polynucleotides) [Sprinkle 1987]; EDTA [Drummond 1962]; protein activator [Lin 1974]
Inhibitors (-) in Bos taurus: 2'-AMP [Sprinkle 1989, Sims 1978, Giulian 1980]; 3',5'-cAMP [Sprinkle 1989, Sims 1978]; 3'-AMP [Sprinkle 1989, Sims 1978]; 5'-AMP [Sprinkle 1989, Sims 1978]; 5'-ATP [Sprinkle 1989, Sims 1978]; adenosine [Sprinkle 1989, Sims 1978]; Caffeine [Sprinkle 1989]; CuSO4 [Sprinkle 1989, Sims 1978, Drummond 1962]; EDTA [Sprinkle 1989]; EGTA [Sprinkle 1989]; Guanidinium chloride [Sprinkle 1989, Sims 1978, Tsukada 1980]; heparin [Sprinkle 1989, Nishizawa 1980]; HgCl2 [Sprinkle 1989, Sims 1978, Drummond 1962]; MnCl2 [Sprinkle 1989]; NaCH3COO [Sprinkle 1989, Sims 1978]; PO43- [Sprinkle 1989, Sims 1978]; Polynucleotides (polyA, polyU) [Sprinkle 1989, Sprinkle 1987]; theophylline [Sprinkle 1989, Sims 1978]; thimerosal [Sprinkle 1989]; Zn(CH3COO)2 [Sprinkle 1989, Sims 1978, Drummond 1962]; arsenate [Sims 1978]; arsenite [Sims 1978]; diisopropyl fluoroacetate [Sims 1978]; iodoacetamide [Sims 1978]; physostygmine [Sims 1978]; tubercidin [Sims 1978]; Elastase (little inactivation) [Nishizawa 1980]; Trypsin (inactivation) [Nishizawa 1980]
KM in Bos taurus: 0.23 mM for 2',3'-cNADP (bovine spinal cord) [Sprinkle 1989]; 0.57 mM for 2',3'-cGMP (bovine brain) [Sprinkle 1989]; 0.8 mM for 2',3'-cCMP (bovine brain) [Sprinkle 1989]; 1.9 mM for 2',3'-cAMP (bovine brain) [Sprinkle 1989]; 5.6 mM for 2',3'-cCMP (bovine brain, elastase fragment) [Sprinkle 1989]; 8.3 mM for 2',3'-cUMP (bovine brain) [Sprinkle 1989]; 0.37 mM for 2',3'-cAMP [Muller 1981]; 0.55 mM for 2',3'-cNADP [Muller 1981]; in the prescence of serum albumin or hexadecyltrimethylammonium bromide [Kurihara 1981]
Specific activity in Bos taurus: 800-2000 µmol/min/mg [Sprinkle 1989]; 2300 µmol/min/mg [Tsukada 1980]; 2680 µmol/min/mg [Nishizawa 1980]
Localisation in Bos taurus: membrane (myelin membranes) [Sprinkle 1989, Vogel 1988, Giulian 1980]; photoreceptor outer segment (rod outer segment) [Giulian 1980]
Source tissue in Bos taurus: brain [Sprinkle 1989, Vogel 1988, Kurihara 1987, Vogel 1987, Muller 1981, Kurihara 1981, Nishizawa 1980, Sprinkle 1987, Drummond 1962, Lin 1974]; central nervous system [Sprinkle 1989, Kurihara 1987, Vogel 1987, Giulian 1980, Drummond 1962]; variety of cultured cells and cell lines [Sprinkle 1989]; oligodendrocyte [Sprinkle 1989, Vogel 1988, Kurihara 1987, Braun 1990]; pancreas [Sprinkle 1989, Vogel 1988, Sims 1978]; retina [Sprinkle 1989, Vogel 1988, Giulian 1980]; Schwann cell [Sprinkle 1989]; spleen [Sprinkle 1989, Vogel 1988, Sims 1978]; spinal cord [Vogel 1988]; cerebral white matter [Tsukada 1980, Vogel 1987, Muller 1981, Kurihara 1981, Nishizawa 1980]; centrum semiovale [Nishizawa 1980]; corpus callosum [Nishizawa 1980]; bovine peripheral nerve sheath tumors commonly have both schwannomatous and neurofibromatous areas [Nielsen 2011]; nerve sheath (peripheral nerve sheath tumors, immunohistochemic and histochemic analysis of 63 tumors from 44 cattle: 35 schwannomas, 9 neurofibromas, 14 hybrid (neurofibroma-schwannoma) tumors, and 5 malignant peripheral nerve sheath tumors) [Nielsen 2011]; peripheral nerve sheath tumor cell (peripheral nerve sheath tumors, immunohistochemic and histochemic analysis of 63 tumors from 44 cattle: 35 schwannomas, 9 neurofibromas, 14 hybrid (neurofibroma-schwannoma) tumors, and 5 malignant peripheral nerve sheath tumors) [Nielsen 2011]
Subunits in Bos taurus: dimer (x * 48000, CNP2, x * 46000, CNP1, SDS-PAGE, under non-reducing conditions, composed of mixed subunits, ratio CNP2/CNP1 ranging from 2:1 in bovine to 1:10 in mouse and rat) [Sprinkle 1989]; monomer (gel filtration) [Sprinkle 1989]; x * 44000-47000, SDS-PAGE [Vogel 1988]; dimer (1* 44000 + 1* 54000, SDS-PAGE) [Vogel 1988]; x * 110000 SDS-PAGE [Sims 1978]; x * 51000, SDS-PAGE [Tsukada 1980]; dimer (1* 54000 + 1* 51000, SDS-PAGE) [Muller 1981]; 27000-31000, SDS-PAGE [Nishizawa 1980]; monomer (1 * 30000, SDS-PAGE) [Nishizawa 1980]; oligomer (50000-100000, SDS-PAGE) [Braun 1990]
Molecular weight in Bos taurus: 46000 Da (x * 48000, CNP2, x * 46000, CNP1, SDS-PAGE, under non-reducing conditions, composed of mixed subunits, ratio CNP2/CNP1 ranging from 2:1 in bovine to 1:10 in mouse and rat) [Sprinkle 1989]; 48000 Da (x * 48000, CNP2, x * 46000, CNP1, SDS-PAGE, under non-reducing conditions, composed of mixed subunits, ratio CNP2/CNP1 ranging from 2:1 in bovine to 1:10 in mouse and rat) [Sprinkle 1989]; 100000 Da (gel filtration and gel electrophoresis under non reducing conditions, sucrose density gradient centrifugation) [Vogel 1988]; 110000 Da (x * 110000 SDS-PAGE) [Sims 1978]; 51000 Da (x * 51000, SDS-PAGE) [Tsukada 1980]; 44850 Da (sequence analysis, bovine brain) [Kurihara 1987]; 10000 Da (sedimentation analysis in presence of bovine serum albumin, bovine brain) [Muller 1981]; 50000 Da (sucrose density gradient centrifugation without bovine serum albumin) [Muller 1981]; 100000 Da (sucrose density gradient centrifugation in the presence of bovine serum albumin or human gamma globulin or carbonic anhydrase or myelin basic protein) [Muller 1981]; 120000 Da (gel filtration, native conditions, bovine brain) [Muller 1981]; 30000 Da (1 * 30000, SDS-PAGE) [Nishizawa 1980]; 31000 Da (gel filtration) [Nishizawa 1980]
pH optimum in Bos taurus: 5.4-6.2 (without detergent) [Kurihara 1981]; 6 (in the prescence of serum albumin or hexadecyltrimethylammonium bromide) [Kurihara 1981]; 6.6 [Nishizawa 1980]; 6-7 [Drummond 1962]
pH range in Bos taurus: 4-6.5 [Kurihara 1981]; 4-8.5 [Drummond 1962]
Temperature optimum in Bos taurus: 30 °C [Sims 1978]; 37 °C [Kurihara 1981]
Temperature range in Bos taurus: 30-37 °C (30°C: optimum, 37°C: 90% of optimum activity) [Sims 1978]
Stability in Bos taurus: dilution, inactivates [Nishizawa 1980]; freezing and thawing, inactivates [Nishizawa 1980]; serum albumin, 2'-AMP and NaCl, stabilizes [Nishizawa 1980]
Storage in Bos taurus: 4°C, 6 months, more than 90% of activity retained [Nishizawa 1980]
Cloning in Bos taurus: bovine brain [Kurihara 1987, Vogel 1987]
Purification in Bos taurus: partial, by delipidation, solubilization, gel chromatography, resolubilization, ion-exchange chromatography and affinity chromatography [Nishizawa 1980]
Names used in Bos taurus: 2':3'-CNMP-3'-ase [Giulian 1980]; 2',3'-cyclic nucleotide-3'-phosphohydrolase [Nielsen 2011]; CNPase [Nielsen 2011]

Protein in Homo sapiens: overview [Sprinkle 1989, Vogel 1988]; studied in [Kurihara 1988, Sprinkle 1987, Bassett 1988, Jones 1981, Dreiling 1981a, Foster 1980, Sudo 1972, Yin 1997, Stephon 1992, Sakamoto 2004, Sakamoto 2005, Tang 2007, Che 2009, Hinman 2008, Sumiyoshi 2010, Jackson 2014]; CNP (P09543) [Lovato 2008, Voineskos 2008, Iwamoto 2008]; two isozymes, difference between the variants is the presence of a 20-amino-acid N-terminal mitochondrial targeting sequence in the 48-kDa isoform II, which is removed after mitochondrial import to produce a truncated 46-kDa variant that corresponds to the cytosolic isoform I of 400 amino-acids, gene CNP1 [Raasakka 2014]; CNP (P09543) (isoforms CNP1 and CNP2) [Ma 2013]
Reaction and mechanism in Homo sapiens: nucleoside 2',3'-cyclic phosphate + H2O = nucleoside 2'-phosphate (general acid/general base catalysis by H310, H231 and a water molecule, mechanism) [Sakamoto 2005]
Natural substrates and products in Homo sapiens: nucleoside 2',3'-cyclic phosphates + H2O -> ? [Sprinkle 1989]; 2',3'-cyclic AMP + H2O -> 2'-AMP [Jackson 2014, Raasakka 2014]; nucleoside 2',3'-cyclic phosphate + H2O -> nucleoside 2'-phosphate [Raasakka 2014]
Substrates and products in Homo sapiens: 2',3'-cAMP + H2O -> 2'-AMP [Sprinkle 1989, Jones 1981]; 2',3'-cCMP + H2O -> 2'-CMP [Sprinkle 1989]; not: 3',5'-cyclic nucleotides [Sprinkle 1989]; nucleoside 2',3'-cyclic phosphate + H2O -> nucleoside 2'-phosphate [Sprinkle 1989, Vogel 1988, Kurihara 1988, Sprinkle 1987, Bassett 1988, Jones 1981, Dreiling 1981a, Foster 1980, Sudo 1972]; cyclic 2',3'-AMP + H2O -> 2'-AMP [Lovato 2008, Voineskos 2008, Iwamoto 2008]; endogenous Nogo-A interacts with the endogenous CNP in vitro and in vivo [Sumiyoshi 2010]
Metals and ions in Homo sapiens: no divalent metals required [Sprinkle 1989, Sudo 1972]
Activators (+) in Homo sapiens: histone F3 (reverses inhibition by polynucleotides) [Sprinkle 1987]; myelin basic protein (reverses inhibition by polynucleotides) [Sprinkle 1987]; Triton X-100 [Dreiling 1981a]; Na-deoxycholate (haemolysed precipitate) [Sudo 1972]
Inhibitors (-) in Homo sapiens: Caffeine [Sprinkle 1989]; heparin [Sprinkle 1989]; PO43- [Sprinkle 1989, Sudo 1972]; Polynucleotides (polyA, polyU) [Sprinkle 1989, Sprinkle 1987]; theophylline [Sprinkle 1989]; thimerosal [Sprinkle 1989]; Trypsin [Dreiling 1981a]; Cu2+ (75% inhibition at 2 mM) [Sudo 1972]; p-chloromercuribenzoate (98% inhibition at 0.2 mM) [Sudo 1972]; Zn2+ (14% inhibition at 2 mM) [Sudo 1972]
KM in Homo sapiens: 0.25 mM for 2',3'-cAMP [Jones 1981]
Specific activity in Homo sapiens: 800-2000 µmol/min/mg [Sprinkle 1989]
Function in Homo sapiens: physiological function (the CNP gene may not be involved in the etiology and pathology of schizophrenia in the Chinese Han population. No significant association between the two polymorphisms rs2070106 and rs8078650 and schizophrenia) [Che 2009]; physiological function (an age-related impairment in proteasomal proteolysis and subsequent accumulation of ubiquitinated CNP activates alternative proteolytic mechanisms leading to CNP fragmentation. In the aged monkey, CNP is ubiquitinated and this ubiquitination can be found (at least in part) in detergent insoluble membrane microdomains) [Hinman 2008]; physiological function (CNP is a cell type-specific marker of oligodendrocytes, has a physiological relevance to axon, myelin and oligodendrocytes, and acts as a conformational stabilizer for the intrinsically unstructured large segment of Amino-Nogo) [Sumiyoshi 2010]; metabolism (role of 2',3'-cyclic nucleotide 3'-phosphodiesterase in the renal 2',3'-cAMP-adenosine pathway, overview) [Jackson 2014]; evolution (the catalytic domain is composed of about 240 amino acids, is highly conserved in mammals, and is present in all identified enzymes throughout different organisms) [Raasakka 2014]; malfunction (changes in enzyme expression levels are linked to Alzheimer's disease, Down's syndrome, and catatonia-depression syndrome. A single-nucleotide polymorphism that does not alter the amino-acid sequence of the enzyme, but rather decreases its expression levels, has been suggested to play a role in schizophrenia) [Raasakka 2014]; physiological function (the enzyme is possible auto-antigen in multiple sclerosis. CNPase isoform II is responsible for mitochondrial import, which is regulated via phosphorylation by protein kinase C. The mitochondrial, fully-processed isoform II does not drive morphological differentiation in cell cultures as isoform I does in oligodendrocytes. The enzyme, together with 2',3'-cAMP, is suggested to modulate the mitochondrial permeability transition, a proapoptotic event, in which Ca2+ is released from the mitochondrial matrix to the intermembrane space and cytoplasm) [Raasakka 2014]; malfunction (knockdown of the enzyme expression moderately improves hepatitis B viral production in the HepG2.2.15 cells treated with IFN-alpha) [Ma 2013]; physiological function (the enzyme might be a mediator of interferon-induced response against hepatitis B virus. Isozymes CNP1 and CNP2 potently inhibit hepatitis B virus production by blocking viral proteins synthesis and reducing viral RNAs, respectively. Inhibition by isozymes CNP1 and CNP2 appear to have distinct mechanism. In chronic hepatitis B patients, the enzyme is expressed in most of hepatitis B virus -infected hepatocytes of liver specimens. Because the enzyme targets the poly(A) of mRNA, it exhibited a nonspecific effect on protein synthesis) [Ma 2013]
Expression in Homo sapiens: down-regulated (expression of CNP is reduced by 10% in schizophrenics compared with controls, but the difference is not significant) [Che 2009]
Localisation in Homo sapiens: membrane (myelin membranes) [Sprinkle 1989, Vogel 1988, Jones 1981, Yin 1997]; membrane (exclusively associated with the cytosolic side of the membrane) [Jones 1981]; membrane (cytosolic side of the membrane) [Dreiling 1981a]; membrane [Sudo 1972]; partially localize within lipid rafts [Hinman 2008]; cytoplasm [Sumiyoshi 2010]; cytosol (isoform I) [Raasakka 2014]; mitochondrion (isoform II, intermembrane space) [Raasakka 2014]; cytosol (isozyme CNP1) [Ma 2013]; mitochondrion (the N-terminus ofisozyme CNP2 serves as a mitochondrial targeting signal and translocates it to the mitochondrion) [Ma 2013]
Source tissue in Homo sapiens: brain [Sprinkle 1989, Vogel 1988, Kurihara 1988, Sprinkle 1987, Foster 1980, Sakamoto 2005, Sumiyoshi 2010, Raasakka 2014]; central nervous system [Sprinkle 1989, Bassett 1988]; variety of cultured cells and cell lines [Sprinkle 1989]; oligodendrocyte [Sprinkle 1989, Vogel 1988, Yin 1997, Lovato 2008, Iwamoto 2008, Hinman 2008, Sumiyoshi 2010]; Schwann cell [Sprinkle 1989, Raasakka 2014]; erythrocyte [Jones 1981, Dreiling 1981a, Sudo 1972]; corpus callosum [Foster 1980]; brain white matter [Stephon 1992]; cerebral white matter [Lovato 2008]; lymphocyte [Che 2009]; peripheral blood [Che 2009]; MO3.13 cell, ubiquitinated CNP [Hinman 2008]; white matter (myelin sheaths of the cerebral white matter) [Sumiyoshi 2010]; endothelial cell [Jackson 2014]; glomerular mesangial cell [Jackson 2014]; kidney [Jackson 2014]; renal proximal tubule [Jackson 2014]; vascular smooth muscle [Jackson 2014]; vascular smooth muscle cell [Jackson 2014]; myelin membrane (the enzyme is most abundant protein in non-compact myelin and the third-most abundant protein overall in CNS myellin) [Raasakka 2014]; olfactory ensheathing cell [Raasakka 2014]; peripheral nervous system [Raasakka 2014]; HEK-293T cell [Ma 2013]; Hep-G2 cell [Ma 2013]; hepatoma cell (quantitative isozymes expression analysis in hepatoma cell lines) [Ma 2013]; Huh-7 cell [Ma 2013]; liver (the enzyme is expressed in liver tissues with hepatitis B virus infection) [Ma 2013]
Post-translational modification in Homo sapiens: phosphoprotein (CNPase isoform II is responsible for mitochondrial import, which is regulated via phosphorylation by protein kinase C) [Raasakka 2014]
Subunits in Homo sapiens: dimer (x * 48000, CNP2, x * 46000, CNP1, SDS-PAGE, under non-reducing conditions, composed of mixed subunits, ratio CNP2/CNP1 ranging from 2:1 in bovine to 1:10 in mouse and rat) [Sprinkle 1989]; monomer (gel filtration) [Sprinkle 1989]; dimer (1* 44000 + 1* 54000, SDS-PAGE) [Vogel 1988]
Molecular weight in Homo sapiens: 46000 Da (x * 48000, CNP2, x * 46000, CNP1, SDS-PAGE, under non-reducing conditions, composed of mixed subunits, ratio CNP2/CNP1 ranging from 2:1 in bovine to 1:10 in mouse and rat) [Sprinkle 1989]; 48000 Da (x * 48000, CNP2, x * 46000, CNP1, SDS-PAGE, under non-reducing conditions, composed of mixed subunits, ratio CNP2/CNP1 ranging from 2:1 in bovine to 1:10 in mouse and rat) [Sprinkle 1989]; 100000 Da (gel filtration and gel electrophoresis under non reducing conditions, sucrose density gradient centrifugation) [Vogel 1988]; 45100 Da (sequence analysis, human brain) [Kurihara 1988]; 41200-43900 Da (MALDI TOF mass spectrometry) [Lovato 2008]; 47580 Da (theoretical value) [Lovato 2008]; 46000 Da (endogenous CNP, immunoblot analysis) [Hinman 2008]; 48000 Da (endogenous CNP, immunoblot analysis) [Hinman 2008]; 50000 Da (GC-CNP transfected MO3.13 cells, immunoblot analysis) [Hinman 2008]; 60000 Da (GC-CNP transfected MO3.13 cells, immunoblot analysis) [Hinman 2008]; 150000 Da (GC-CNP/YN-Ub complex transfected MO3.13 cells, immunoblot analysis) [Hinman 2008]; 250000 Da (GC-CNP/YN-Ub complex transfected MO3.13 cells, immunoblot analysis) [Hinman 2008]; 47000 Da (endogenous CNP, SDS-PAGE) [Sumiyoshi 2010]
pH optimum in Homo sapiens: 6.2 [Jones 1981]
pI in Homo sapiens: 7.5-9.3 (isoelectric focusing) [Lovato 2008]; 9.2 (theoretical value) [Lovato 2008]
Crystal structure in Homo sapiens: catalytic fragment of enzyme [Sakamoto 2004, Sakamoto 2005]
Cloning in Homo sapiens: human brain, subcloned into a plasmid vector [Kurihara 1988]; overexpression in transgenic mice [Yin 1997]; GC-CNP encoding 155238 aa of GFP fused to the N-terminus of CNP co-transfected with YN-Ub into MO3.13 cells [Hinman 2008]; expressed in HEK-293 cells [Sumiyoshi 2010]; overexpression in Rattus norvegicus preglomerular vascular smooth muscle cells increasing the metabolism of exogenous 2,3'-cAMP to 2'-AMP [Jackson 2014]; gene CNP1, two isozymes, which originate from two alternative promoters and 3',5'-cAMP-regulated splicing of one of the mRNA variants produced from the CNP1 gene on chromosome 17 [Raasakka 2014]
Application in Homo sapiens: medicine no association between genetic variation in the CNP enzyme gene and schizophrenia in the Han Chinese population [Tang 2007]; medicine (CNPase is associated with multiple sclerosis) [Lovato 2008]; medicine (2',3'-cyclic nucleotide 3'-phosphodiesterase single nucleotide polymorphism rs2070106 is potentially associated with schizophrenia) [Voineskos 2008]; medicine (the rs207016 genotype of CNP is not likely to contribute to the coordinated down-regulation of oligodendrococyte-related genes in schizophrenia) [Iwamoto 2008]
Names used in Homo sapiens: 2',3'-cyclic-nucleotide 3'-phosphodiesterase type I [Lovato 2008]; CNPase I [Lovato 2008]; 2',3'-cyclic nucleotide 3'-phosphodiesterase [Voineskos 2008, Iwamoto 2008, Che 2009, Hinman 2008, Sumiyoshi 2010, Jackson 2014, Raasakka 2014, Ma 2013]; CNP [Voineskos 2008, Iwamoto 2008, Che 2009, Hinman 2008, Sumiyoshi 2010, Ma 2013]; CNPase [Jackson 2014, Raasakka 2014]

References:
[Sprinkle 1989] Sprinkle, T.J. 2'3'-cyclic nucleotide 3'-phosphodiesterase, an oligodendrocyte-Schwann cell and myelin-associated enzyme of the nervous system (1989), CRC Crit. Rev. Clin. Neurobiol., 4, 235-301.
[Vogel 1988] Vogel, U.S.; Thompson, R.J. Molecular structure, localization, and possible functions of the myelin-associated enzyme 2,3-cyclic nucleotide 3-phosphodiesterase (1988), J. Neurochem., 50, 1667-1677.
[Sims 1978] Sims, N.R.; Carnegie, P.R. 2'3'-cyclic nucleotide 3'-phosphodiesterase (1978), Adv. Neurochem., 3, 1-41.
[Tsukada 1980] Tsukada, Y.; Suda, H. Solubilization and purification of 2,3-cyclic nucleotide 3-phosphohydrolase (CNP-A) from bovine cerebral white matter-a review (1980), Cell. Mol. Biol., 26, 493-504.
[Kurihara 1987] Kurihara, T.; Fowler, A.V.; Takahshi, Y. cDNA cloning and amino acid sequence of bovine brain 2,3-cyclic-nucleotide 3-phosphodiesterase [published erratum appears in J. Biol. Chem. 1987 Dec 5; 262(34):16754] (1987), J. Biol. Chem., 262, 3256-3261.
[Vogel 1987] Vogel, U.S.; Thompson, R.J. Molecular cloning of the myelin specific enzyme 2,3-cyclic-nucleotide 3-phosphohydrolase (1987), FEBS Lett., 218, 261-265.
[Kurihara 1988] Kurihara, T.; Takahshi, Y.; Nishiyama, A.; Kumanishi, T. cDNA cloning and amino acid sequence of human brain 2,3-cyclic-nucleotide 3-phosphodiesterase (1988), Biochem. Biophys. Res. Commun., 152, 837-842.
[Muller 1981] Muller, H.W.; Clapshaw, P.A.; Seifert, W. Two molecular forms of the isolated brain enzyme 2,3-cyclic nucleotide 3-phosphodiesterase (1981), FEBS Lett., 131, 37-40.
[Kurihara 1981] Kurihara, T.; Nishizawa, Y.; Takahshi, Y.; Odani, S. Chemical, immunological and catalytic properties of 2:3-cyclic nucleotide 3-phosphodiesterase purified from brain white matter (1981), Biochem. J., 195, 153-157.
[Nishizawa 1980] Nishizawa, Y.; Kurihara, T.; Takahshi, T. Spectrophotometric assay, solubilization and purification of brain 2':3'-cyclic nucleotide 3-phosphodiesterase (1980), Biochem. J., 191, 71-82.
[Sprinkle 1987] Sprinkle, T.J.; Tippins, R.B.; Kestler, D.P. Inhibition of bovine and human brain 2':3'-cyclic nucleotide 3-phosphodiesterase by heparin and polyribonucleotides and evidence for an associated 5-polynucleotide kinase activity (1987), Biochem. Biophys. Res. Commun., 145, 686-691.
[Bassett 1988] Bassett, J.H.D.; Vogel, U.S.; Thompson, R.J. Molecular analysis of human 2',3'-cyclic nucleotide 3'-phosphohydrolase (1988), Biochem. Soc. Trans., 16, 304-305.
[Jones 1981] Jones, M.; Keenan, R.W. Specific localization of 2,3-cyclic nucleotide 3-phosphohydrolase, (Ca2+/Mg2+)-ATPase, and acetylcholinesterase in human erythrocyte membrane (1981), Biochim. Biophys. Acta, 678, 403-407.
[Dreiling 1981a] Dreiling, C.E. Localization of 2,3-cyclic nucleotide 3-phosphodiesterase in human erythrocyte membranes (1981), Biochim. Biophys. Acta, 649, 587-594.
[Giulian 1980] Giulian, D.; Moore, S. Identification of 2:3-cyclic nucleotide 3-phosphodiesterase in the vertebrate retina (1980), J. Biol. Chem., 255, 5993-5995.
[Drummond 1962] Drummond, G.I.; Iyer, N.T.; Keith, J. Hydrolysis of ribonucleoside 2',3'-cyclic phosphates by a diesterase from brain (1962), J. Biol. Chem., 237, 3535-3539.
[Foster 1980] Foster, P.C.; Carey, E.M. 2':3'-cyclic nucleotide 3-phosphohydrolase activity in human infant corpus callosum (1980), Biochem. Soc. Trans., 8, 610-611.
[Sudo 1972] Sudo, T.; Kikuno, M.; Kurihara, T. 2',3'-cyclic nucleotide 3-phosphohydrolase in human erythrocyte membranes (1972), Biochim. Biophys. Acta, 255, 640-646.
[Lin 1974] Lin, Y.M.; Liu, Y.P.; Cheung, W.Y. Purification and characterization of a protein activator of cyclic nucleotide phosphodiesterase from bovine brain (1974), Methods Enzymol., 38C, 262-273.
[Braun 1990] Braun, P.E.; Bambrick, L.L.; Edwards, A.M.; Bernier, L. 2',3'-cyclic-nucleotide 3'- phosphodiesterase has characteristics of cytoskeletal proteins. A hypothesis for its function (1990), Ann. N. Y. Acad. Sci., 605, 55-65.
[Yin 1997] Yin, X.; Peterson, J.; Gravel, M.; Braun, P.E.; Trapp, B.D. CNP overexpression induces aberrant oligodendrocyte membranes and inhibits MBP accumulation and myelin compaction (1997), J. Neurosci. Res., 50, 238-247.
[Stephon 1992] Stephon, R.L.; Niedbala, R.S.; Schray, K.J.; Heindel, N.D. An enzymatic cycling procedure for beta-NADP+ generated by 3'-phosphdiesterase, 2':3'-cyclic nucleotide (1992), Anal. Biochem., 202, 6-9.
[Gravel 2000] Gravel, M.; Gao, E.; Hervouet-Zeiber, C.; Parsons, V.; Braun, P.E. Transcriptional regulation of 2',3'-cyclic nucleotide 3'-phosphodiesterase gene expression by cyclic AMP in C6 cells (2000), J. Neurochem., 75, 1940-1950.
[Sakamoto 2004] Sakamoto, Y.; Tanaka, N.; Ichimiya, T.; Kurihara, T.; Nakamura, K.T. Crystallization and preliminary X-ray crystallographic studies of human 2',3'-cyclic nucleotide 3'-phosphodiesterase (2004), Acta Crystallogr. Sect. D, 60, 2095-2097.
[Sakamoto 2005] Sakamoto, Y.; Tanaka, N.; Ichimiya, T.; Kurihara, T.; Nakamura, K.T. Crystal structure of the catalytic fragment of human brain 2',3'-cyclic-nucleotide 3'-phosphodiesterase (2005), J. Mol. Biol., 346, 789-800.
[Tang 2007] Tang, F.; Qu, M.; Wang, L.; Ruan, Y.; Lu, T.; Zhang, H.; Liu, Z.; Yue, W.; Zhang, D. Case-control association study of the 2,3-cyclic nucleotide 3-phosphodiesterase (CNP) gene and schizophrenia in the Han Chinese population (2007), Neurosci. Lett., 416, 113-116.
[Lovato 2008] Lovato, L.; Cianti, R.; Gini, B.; Marconi, S.; Bianchi, L.; Armini, A.; Anghileri, E.; Locatelli, F.; Paoletti, F.; Franciotta, D.; Bini, L.; Bonetti, B. Transketolase and CNPase I are specifically recognized by IgG autoantibodies in multiple sclerosis patients (2008), Mol. Cell. Proteomics, 7, 2337-2349.
[Voineskos 2008] Voineskos, A.N.; de Luca, V.; Bulgin, N.L.; van Adrichem, Q.; Shaikh, S.; Lang, D.J.; Honer, W.G.; Kennedy, J.L. A family-based association study of the myelin-associated glycoprotein and 2',3'-cyclic nucleotide 3'-phosphodiesterase genes with schizophrenia (2008), Psychiatr. Genet., 18, 143-146.
[Iwamoto 2008] Iwamoto, K.; Ueda, J.; Bundo, M.; Nakano, Y.; Kato, T. Effect of a functional single nucleotide polymorphism in the 2',3'-cyclic nucleotide 3'-phosphodiesterase gene on the expression of oligodendrocyte-related genes in schizophrenia (2008), Psychiatry Clin. Neurosci., 62, 103-108.
[Che 2009] Che, R.; Tang, W.; Zhang, J.; Wei, Z.; Zhang, Z.; Huang, K.; Zhao, X.; Gao, J.; Zhou, G.; Huang, P.; He, L.; Shi, Y. No relationship between 2',3'-cyclic nucleotide 3'-phosphodiesterase and schizophrenia in the Chinese Han population: an expression study and meta-analysis (2009), BMC Med. Genet., 10, 31.
[Myllykoski 2010] Myllykoski, M.; Kursula, P. Expression, purification, and initial characterization of different domains of recombinant mouse 2',3'-cyclic nucleotide 3'-phosphodiesterase, an enigmatic enzyme from the myelin sheath (2010), BMC Res. Notes, 3, 12.
[Hinman 2008] Hinman, J.; Chen, C.; Oh, S.; Hollander, W.; Abraham, C. Age-dependent accumulation of ubiquitinated 2',3'-cyclic nucleotide 3'-phosphodiesterase in myelin lipid rafts (2008), Glia, 56, 118-133.
[Sumiyoshi 2010] Sumiyoshi, K.; Obayashi, S.; Tabunoki, H.; Arima, K.; Satoh, J. Protein microarray analysis identifies cyclic nucleotide phosphodiesterase as an interactor of Nogo-A (2010), Neuropathology, 30, 7-14.
[Nielsen 2011] Nielsen, A.B.; Jensen, H.E.; Leifsson, P.S. Immunohistochemistry for 2',3'-cyclic nucleotide-3-phosphohydrolase in 63 bovine peripheral nerve sheath tumors (2011), Vet. Pathol., 48, 796-802.
[Jackson 2014] Jackson, E.K.; Gillespie, D.G.; Mi, Z.; Cheng, D.; Bansal, R.; Janesko-Feldman, K.; Kochanek, P.M. Role of 2',3'-cyclic nucleotide 3'-phosphodiesterase in the renal 2',3'-cAMP-adenosine pathway (2014), Am. J. Physiol. Renal Physiol., 307, F14-F24.
[Myllykoski 2013] Myllykoski, M.; Raasakka, A.; Lehtimaeki, M.; Han, H.; Kursula, I.; Kursula, P. Crystallographic analysis of the reaction cycle of 2',3'-cyclic nucleotide 3'-phosphodiesterase, a unique member of the 2H phosphoesterase family (2013), J. Mol. Biol., 425, 4307-4322.
[Myllykoski 2012a] Myllykoski, M.; Itoh, K.; Kangas, S.M.; Heape, A.M.; Kang, S.U.; Lubec, G.; Kursula, I.; Kursula, P. The N-terminal domain of the myelin enzyme 2',3'-cyclic nucleotide 3'-phosphodiesterase: direct molecular interaction with the calcium sensor calmodulin (2012), J. Neurochem., 123, 515-524.
[Yang 2014] Yang, L.; Kan, E.M.; Lu, J.; Wu, C.; Ling, E.A. Expression of 2',3'-cyclic nucleotide 3'-phosphodiesterase (CNPase) and its roles in activated microglia in vivo and in vitro (2014), J. Neuroinflammation, 11, 148.
[Raasakka 2014] Raasakka, A.; Kursula, P. The myelin membrane-associated enzyme 2',3'-cyclic nucleotide 3'-phosphodiesterase: on a highway to structure and function (2014), Neurosci. Bull., 30, 956-966.
[Myllykoski 2012b] Myllykoski, M.; Raasakka, A.; Han, H.; Kursula, P. Myelin 2',3'-cyclic nucleotide 3'-phosphodiesterase: active-site ligand binding and molecular conformation (2012), PLoS ONE, 7, e32336.
[Ma 2013] Ma, H.; Zhao, X.L.; Wang, X.Y.; Xie, X.W.; Han, J.C.; Guan, W.L.; Wang, Q.; Zhu, L.; Pan, X.B.; Wei, L. 2',3'-cyclic nucleotide 3'-phosphodiesterases inhibit hepatitis B virus replication (2013), PLoS ONE, 8, e80769.
[Jackson 2019] Jackson, E.K.; Mi, Z.; Janesko-Feldman, K.; Jackson, T.C.; Kochanek, P.M. 2',3'-cGMP exists in vivo and comprises a 2',3'-cGMP-guanosine pathway (2019), Am. J. Physiol. Regul. Integr. Comp. Physiol., 316, R783-R790 .
[Myllykoski 2016] Myllykoski, M.; Seidel, L.; Muruganandam, G.; Raasakka, A.; Torda, A.E.; Kursula, P. Structural and functional evolution of 2',3'-cyclic nucleotide 3'-phosphodiesterase (2016), Brain Res., 1641, 64-78 .
[Jackson 2016] Jackson, E.K.; Menshikova, E.V.; Mi, Z.; Verrier, J.D.; Bansal, R.; Janesko-Feldman, K.; Jackson, T.C.; Kochanek, P.M. Renal 2',3'-cyclic nucleotide 3'-phosphodiesterase is an important determinant of AKI severity after ischemia-reperfusion (2016), J. Am. Soc. Nephrol., 27, 2069-2081 .
[Raasakka 2015] Raasakka, A.; Myllykoski, M.; Laulumaa, S.; Lehtimaeki, M.; Haertlein, M.; Moulin, M.; Kursula, I.; Kursula, P. Determinants of ligand binding and catalytic activity in the myelin enzyme 2,3-cyclic nucleotide 3-phosphodiesterase (2015), Sci. Rep., 5, 16520 .